H2bc1 (MGI:MGI:2448375)
GO-CAM causal activity model. Organism: Mus musculus.

Annotated activities:
- H2bc1 has histone binding; input H2al2a [physical interaction: PMID 17261847]
- H2bc1 has histone binding [direct assay: PMID 17261847]
- H2bc1 acts causally upstream of or within plasminogen activation [mutant phenotype: PMID 17690254]
- H2bc1 acts causally upstream of or within chromosome organization [direct assay: PMID 17261847]
- H2bc1 acts causally upstream of or within positive regulation of binding [mutant phenotype: PMID 17690254]
- H2bc1 acts causally upstream of or within cellular response to acid chemical [direct assay: PMID 17690254]
- H2bc1 acts causally upstream of or within inflammatory response [mutant phenotype: PMID 17690254]
- H2bc1 acts causally upstream of or within chromatin organization [direct assay: PMID 24506885]
- H2bc1 acts causally upstream of or within nucleosome assembly [direct assay: PMID 17261847]
- H2bc1 acts causally upstream of or within mononuclear cell migration [mutant phenotype: PMID 17690254]
Other statements:
- H2bc1 (located in cell surface) [direct assay: PMID 17690254]
- H2bc1 (located in nucleus (part of oocyte)) [direct assay: PMID 24506885]
- H2bc1 (located in nucleus (part of spermatid)) [direct assay: PMID 17261847]
- H2bc1 (part of nucleosome) [direct assay: PMID 17261847]